A KEGG ortholog group

## Pathways
ErbB signaling pathway (map04012)
Calcium signaling pathway (map04020)
cAMP signaling pathway (map04024)
HIF-1 signaling pathway (map04066)
Oocyte meiosis (map04114)
Efferocytosis (map04148)
Necroptosis (map04217)
Adrenergic signaling in cardiomyocytes (map04261)
Wnt signaling pathway (map04310)
Axon guidance (map04360)
Circadian entrainment (map04713)
Long-term potentiation (map04720)
Neurotrophin signaling pathway (map04722)
Cholinergic synapse (map04725)
Dopaminergic synapse (map04728)
Olfactory transduction (map04740)
Phototransduction - fly (map04745)
Inflammatory mediator regulation of TRP channels (map04750)
Insulin secretion (map04911)
GnRH signaling pathway (map04912)
Melanogenesis (map04916)
Oxytocin signaling pathway (map04921)
Glucagon signaling pathway (map04922)
Aldosterone synthesis and secretion (map04925)
Cushing syndrome (map04934)
Gastric acid secretion (map04971)
Parkinson disease (map05012)
Pathways of neurodegeneration - multiple diseases (map05022)
Amphetamine addiction (map05031)
Tuberculosis (map05152)
Pathways in cancer (map05200)
Proteoglycans in cancer (map05205)
Glioma (map05214)
Diabetic cardiomyopathy (map05415)
Lipid and atherosclerosis (map05417)

## Diseases
Autosomal recessive intellectual developmental disorder (H00768)
Autosomal dominant intellectual developmental disorder (H00773)

## Functional classification
KEGG Orthology (KO) > Brite Hierarchies > Protein families: metabolism > Protein kinases
Enzymes > 2. Transferases > 2.7  Transferring phosphorus-containing groups > 2.7.11  Protein-serine/threonine kinases > 2.7.11.17  Ca2+/calmodulin-dependent protein kinase
Protein kinases > Serine/threonine kinases: CAMK group > CAMK2 family

This ortholog is calcium/calmodulin-dependent protein kinase (CaM kinase) II.
KEGG ortholog K04515
Symbol: CAMK2
EC: 2.7.11.17

## Genes in model organisms
Homo sapiens (human): CAMK2A, CAMK2B, CAMK2D, CAMK2G
Mus musculus (house mouse): Camk2d, Camk2a, Camk2b, Camk2g
Drosophila melanogaster (fruit fly): CaMKII
Caenorhabditis elegans (nematode): unc-43
Rattus norvegicus (rat): Camk2g, Camk2b, Camk2d, Camk2a
Danio rerio (zebrafish): camk2d2, camk2d1, camk2a, camk2b1, camk2g1, camk2g2, camk2b2

## Cross-references
GO: 0004683

## References
Illario M et al. Calcium/calmodulin-dependent protein kinase II binds to Raf-1 and modulates integrin-stimulated ERK activation. J Biol Chem 278:45101-8 (2003) doi:10.1074/jbc.M305355200
Hanley RM et al. Sequence of the cDNA for the alpha subunit of calmodulin kinase II from mouse brain. Nucleic Acids Res 17:3992 (1989) PMID:2543961
